HNRNPCL1 (Homo sapiens): relations recorded in Comparative Toxicogenomics Database
Gene-to-gene relations here were derived automatically, often by joining two papers through a shared chemical. They need not mean that one gene acts on the other.

HNRNPCL1 has its expression controlled by INS [PMID 28628672].
HNRNPCL1 is affected by 3',5'-cyclic UMP; 3-isobutyl-1-methyl-7H-xanthine [PMID 28628672]; CGP 52608 [PMID 28238834]; Resveratrol [PMID 23557933]; benzo[a]pyrene [PMID 27901495]; bisphenol A [PMID 28628672]; cadmium atom [PMID 35301059]; cisplatin [PMID 21791302]; cyclosporin A [PMID 25562108]; dexamethasone [PMID 28628672]; indometacin [PMID 28628672]; ozone [PMID 28652203]; panobinostat [PMID 21791302]; tetrahydropalmatine [PMID 20109541]; urethane [PMID 28818685].
HNRNPCL1 is in a complex with RORA.